Ganglioside GT1b alpha(NeuGc)(d18:0)
====================================

SwissLipids class SLM:000758606.
Synonyms: beta-D-galactosyl-(1->3)-[N-acetyl-alpha-neuraminosyl-(2->6)]-N-acetyl-beta-galactosaminyl-(1->4)-[alpha-N-glycoloylneuraminosyl-(2->8)-N-acetyl-alpha-neuraminosyl-(2->3)]-beta-D-galactosyl-(1->4)-beta-D-glucosyl-(1<->1')-ceramide(d18:0)(3-)
Parent class: beta-D-galactosyl-(1->3)-[N-acetyl-alpha-neuraminosyl-(2->6)]-N-acetyl-beta-galactosaminyl-(1->4)-[alpha-N-glycoloylneuraminosyl-(2->8)-N-acetyl-alpha-neuraminosyl-(2->3)]-beta-D-galactosyl-(1->4)-beta-D-glucosyl-(11')-ceramide(3-)
Formula: C78H129N5O48R
SMILES: [C@@]1(O[C@H]2[C@H]([C@H](O[C@H]([C@@H]2O)O[C@@H]3[C@H](O[C@@H](OC[C@@H]([C@@H](CCCCCCCCCCCCCCC)O)NC(=O)*)[C@@H]([C@H]3O)O)CO)CO)O[C@H]4[C@@H]([C@H]([C@@H](O)[C@H](O4)CO[C@]5(O[C@]([C@@H]([C@H](C5)O)NC(C)=O)([C@@H]([C@@H](CO)O)O)[H])C([O-])=O)O[C@@H]6O[C@@H]([C@@H]([C@@H]([C@H]6O)O)O)CO)NC(C)=O)(O[C@]([C@H](NC(=O)C)[C@H](C1)O)([C@@H]([C@H](O[C@]7(O[C@]([C@@H]([C@H](C7)O)NC(CO)=O)([C@@H]([C@@H](CO)O)O)[H])C([O-])=O)CO)O)[H])C([O-])=O
ChEBI: CHEBI:142065
Lipid structures in the class: 85